MNXR117791: RXN-12891.c

Reaction: S-adenosyl-L-homocysteine + H(+) + an N terminal N,N,N-trimethyl-(A/S)PK-[protein] = S-adenosyl-L-methionine + an N terminal N,N-dimethyl-(A/S)PK-[protein]
Mass and charge balanced.
EC numbers: 2.1.1; 2.1.1.-

The same reaction in each source database:
- MetaCyc RXN-12891: S-adenosyl-L-methionine + an N terminal N,N-dimethyl-(A/S)PK-[protein] => S-adenosyl-L-homocysteine + an N terminal N,N,N-trimethyl-(A/S)PK-[protein]
- MetaCyc RXN-13224: S-adenosyl-L-methionine + an N terminal N,N-dimethyl-(A/S)PK-[protein] => S-adenosyl-L-homocysteine + an N terminal N,N,N-trimethyl-(A/S)PK-[protein] + H+
- ModelSEED rxn23231 (RXN-12891.c): S-Adenosyl-L-methionine + NN-dimethyl-terminal-YPK = S-Adenosyl-homocysteine + NNN-trimethyl-terminal-YPK
